Pathway figure: Simplified carbon metabolic network
Paper: Physiological response of Pichia pastoris GS115 to methanol-induced high level production of the Hepatitis B surface antigen: catabolic adaptation, stress responses, and autophagic processes. Ana Leticia Vanz, et al. Microb Cell Fact. 2012;11:103-103. PMC3539919, F2
Automatic matches of the figure's words to Homo sapiens gene names (unchecked): TPI1, PGK1, MDH1, ENO2
Automatic matches of the figure's words to Mus musculus gene names (unchecked): oh, Tpi1, Pgk1, Mdh1, ac, Eno2

Caption: Simplified carbon metabolic network. Identified enzymes from pathways involved in glycerol and methanol metabolism, from the glycolytic and pentose phosphate pathway, and TCA cycle and their changes in response to the shift from growth on glycerol to growth and HBsAg production on methanol. The red arrow (↑) indicates an increasing and the green arrow (↓) a decreasing amount of the enzyme in the methanol fed-batch phase. An orange dash (−) indicates no significant change. One arrow indicates small (0.6-1 log2 change), two arrows strong (1–4 log2 change) and three arrows very strong changes (> 4 log2 change). Abbreviations (enzymes): AOX1, alcohol oxidase 1; CTA1, catalase; PMP20, peroxiredoxin; FLD1, formaldehyde dehydrogenase; FGH1, S-formylglutathione hydrolase; FDH1, NAD(+)-dependent formate dehydrogenase; ADH, alcohol dehydrogenase; DAS1, transketolase (dihydroxyacetone synthase); TPI1, triose phosphate isomerase; FBA1, fructose 1,6-bisphosphate aldolase; TDH1, glyceraldehyde-3-phosphate dehydrogenase; PGK1, 3-phosphoglycerate kinase; GMP1, tetrameric phosphoglycerate mutase; ENO2, enolase; 6PGD, 6-phosphogluconate dehydrogenase; RKI1, 1-ribose-5-phosphate ketol-isomerase; ACO1, aconitase; IDH2, subunit of mitochondrial NAD(+)-dependent isocitrate dehydrogenase; FUM1, fumarase; MDH1, mitochondrial malate dehydrogenase.
